# MK-1064
Type: synthetic organic

Targets:
1. OX1 receptor [HCRTR1] (antagonist; pKi 5.8; human; PMID 24376006)
2. OX1 receptor [Hcrtr1] (antagonist; pKi 6.0; rat; PMID 24376006, 35589803)
3. OX1 receptor (antagonist; pKi 5.9; dog; PMID 24376006, 35589803)
4. OX1 receptor [Hcrtr1] (antagonist; pKi 5.4; mouse; PMID 24376006, 35589803)
5. OX2 receptor (antagonist; pKi 9.1; dog; PMID 24376006, 35589803)
6. OX2 receptor [Hcrtr2] (antagonist; pKi 8.7; rat; PMID 24376006, 35589803)
7. OX2 receptor [Hcrtr2] (antagonist; pKi 9.0; mouse; PMID 24376006, 35589803)
8. OX2 receptor [HCRTR2] (antagonist, selective; pKi 9.3; human; 3000-fold selective pro-OX2; PMID 24376006)